One subsystem of iECIAI39_1322, a genome-scale metabolic model of Escherichia coli IAI39: 14 reactions and 25 genes.

- Cys Gly + H2O → L-Cysteine + Glycine in the cytosol. Alanyl aminopeptidase (cys-gly) (EC 3.4.11.2, 3.4.13.18, 3.4.11.23, 3.4.11.1, 3.4.13.-), encoded by pepD [ECIAI39_0414] or pepN [ECIAI39_2215] or pepA [ECIAI39_4733] or pepB [ECIAI39_2724].
- L-Cysteine + H2O → Hydrogen sulfide + Ammonium + Pyruvate in the cytosol. Cysteine Desulfhydrase (EC 4.4.1.28, 4.4.1.8, 4.4.1.1), encoded by tnaA [ECIAI39_4312] or metC [ECIAI39_3502].
- O-Acetyl-L-serine + Hydrogen sulfide → Acetate + L-Cysteine + H+ in the cytosol. Cysteine synthase (EC 2.5.1.47, 2.5.1.65), encoded by cysK [ECIAI39_2560] or cysM [ECIAI39_2566].
- D-Cysteine + H2O → Hydrogen sulfide + Ammonium + Pyruvate in the cytosol. D-cysteine desulfhydrase (EC 4.4.1.15), encoded by yedO [ECIAI39_1136].
- 3-Sulfino-L-alanine + 2 H+ → L-Alanine + Sulfur dioxide in the cytosol. L-cysteine sulfinic acid desulfurase (EC 4.1.1.12, 4.4.1.1), encoded by csdA [ECIAI39_3232].
- Hydrogen cyanide + Mercaptopyruvate → H+ + Pyruvate + Thiocyanate in the cytosol. 3-mercaptopyruvate sulfurtransferase (EC 2.8.1.2), encoded by sseA [ECIAI39_2722].
- ATP + GTP + H2O + Sulfate → Adenosine 5'-phosphosulfate + GDP + Phosphate + Diphosphate in the cytosol. Sulfate adenyltransferase (EC 2.7.7.4), encoded by cysN [ECIAI39_2940] and cysD [ECIAI39_2941].
- Adenosine 5'-phosphosulfate + ATP → ADP + H+ + 3'-Phosphoadenylyl sulfate in the cytosol. Adenylyl-sulfate kinase (EC 2.7.1.25), encoded by cysC [ECIAI39_2939].
- 3'-Phosphoadenylyl sulfate + Reduced thioredoxin → 2 H+ + Adenosine 3',5'-bisphosphate + Sulfite + Oxidized thioredoxin in the cytosol. Phosphoadenylyl-sulfate reductase (thioredoxin) (EC 1.8.4.8), encoded by (cysH [ECIAI39_2944] and trxC [ECIAI39_2790]) or (cysH [ECIAI39_2944] and trxA [ECIAI39_3006]).
- H2O + Adenosine 3',5'-bisphosphate → AMP + Phosphate in the cytosol. 3',5'-bisphosphate nucleotidase (EC 3.1.3.7, 3.1.3.97), encoded by cysQ [ECIAI39_4686].
- 5 H+ + 3 NADPH + Sulfite → 3 H2O + Hydrogen sulfide + 3 NADP+ in the cytosol. Sulfite reductase (NADPH2) (EC 1.8.1.2), encoded by cysI [ECIAI39_2945] and cysJ [ECIAI39_2946].
- Glutaredoxin (reduced) + 3'-Phosphoadenylyl sulfate → Glutaredoxin (oxidized) + 2 H+ + Adenosine 3',5'-bisphosphate + Sulfite in the cytosol. Phosphoadenylyl-sulfate reductase (glutaredoxin) (EC 1.8.4.8), encoded by (cysH [ECIAI39_2944] and grxA [ECIAI39_0828]) or (cysH [ECIAI39_2944] and grxB [ECIAI39_2099]) or (cysH [ECIAI39_2944] and ydhD [ECIAI39_1402]) or (cysH [ECIAI39_2944] and grxC [ECIAI39_4131]).
- Acetyl-CoA + L-Serine ⇌ O-Acetyl-L-serine + CoA in the cytosol. Serine O-acetyltransferase (EC 2.3.1.30), encoded by cysE [ECIAI39_4128].
- 2 Reduced glutathione + S-Sulfo-L-cysteine → L-Cysteine + Oxidized glutathione + H+ + Sulfite in the cytosol. S-sulfo-L-cysteine sulfite lyase, no gene assigned.

Genes: cysC, pepD, pepN, pepA, pepB, cysQ, yedO, tnaA, metC, cysK, cysM, csdA, sseA, cysH, trxC, trxA, grxA, grxB, ydhD, grxC, cysN, cysD, cysE, cysI, cysJ

Subsystem: Cysteine Metabolism